Myosin regulatory light chain 2, ventricular/cardiac muscle isoform (gene MYL2, UniProt P10916, HMDBP07800, locus 12q24.11); also called MLC-2, MLC-2v

Organism: Homo sapiens
General function: Involved in calcium ion binding
Domains: efhand (PF00036)

Associated metabolites
Calcium

Gene Ontology
Function: ion binding; cation binding; metal ion binding; binding; calcium ion binding

References
PMID 15489334, PMID 7498159, PMID 12707239, PMID 12818575, PMID 2704627, PMID 8287067, PMID 8673105, PMID 9535554, PMID 12404107